Antibiotic Biosynthesis (MetaCyc pathway class)

ModelSEED biochemistry holds 822 reactions in this class.

Broader classes: Secondary Metabolite Biosynthesis

Narrower classes: Aurachin Biosynthesis; Cyclopeptide Biosynthesis; Lipopeptide Biosynthesis; Macrolide Antibiotic Biosynthesis; Paromamine Biosynthesis

Pathways whose reactions all fall in this class (121):
- (5R)-carbapenem carboxylate biosynthesis (7 reactions)
- 2-hydroxyphenazine biosynthesis (4 reactions)
- 3-[(E)-2-isocyanoethenyl]-1H-indole biosynthesis (2 reactions)
- 3-amino-4,7-dihydroxy-coumarin biosynthesis (5 reactions)
- 3-amino-5-hydroxybenzoate biosynthesis (8 reactions)
- 3-dimethylallyl-4-hydroxybenzoate biosynthesis (4 reactions)
- 3-hydroxyquinaldate biosynthesis (8 reactions)
- 3-methylarginine biosynthesis (4 reactions)
- 4-aminobenzoate biosynthesis (3 reactions)
- 6'-dechloromelleolide F biosynthesis (5 reactions)
- 6-methylpretetramide biosynthesis (8 reactions)
- aclacinomycin biosynthesis (13 reactions)
- actinomycin D biosynthesis (5 reactions)
- actinorhodin biosynthesis (14 reactions)
- albaflavenone biosynthesis (5 reactions)
- apicidin biosynthesis (10 reactions)
- apicidin F biosynthesis (10 reactions)
- arginomycin biosynthesis (9 reactions)
- aurachin A, B, C and D biosynthesis (11 reactions)
- aurachin RE biosynthesis (5 reactions)
- aureobasidin A biosynthesis (10 reactions)
- bacilysin biosynthesis (10 reactions)
- bacimethrin and bacimethrin pyrophosphate biosynthesis (4 reactions)
- blasticidin S biosynthesis (10 reactions)
- butirosin biosynthesis (7 reactions)
- candicidin biosynthesis (8 reactions)
- cephalosporin C biosynthesis (1 reactions)
- cephamycin C biosynthesis (4 reactions)
- chlorotetracycline biosynthesis (1 reactions)
- clavulanate biosynthesis (8 reactions)
- D-cycloserine biosynthesis (5 reactions)
- dapdiamides biosynthesis (13 reactions)
- daunorubicin biosynthesis (19 reactions)
- deacetylcephalosporin C biosynthesis (3 reactions)
- dechlorogriseofulvin biosynthesis (3 reactions)
- dehydrophos biosynthesis (10 reactions)
- doxorubicin biosynthesis (1 reactions)
- dTDP-4-O-demethyl-β-L-noviose biosynthesis (3 reactions)
- dTDP-D-desosamine biosynthesis (6 reactions)
- dTDP-L-megosamine biosynthesis (8 reactions)
- dTDP-L-mycarose biosynthesis (9 reactions)
- dTDP-L-rhamnose biosynthesis (2 reactions)
- echinocandin B biosynthesis (11 reactions)
- echinomycin and triostin A biosynthesis (6 reactions)
- elloramycin biosynthesis (14 reactions)
- equisetin biosynthesis (3 reactions)
- erythromycin A biosynthesis (6 reactions)
- erythromycin D biosynthesis (6 reactions)
- fosfomycin biosynthesis (9 reactions)
- FR-900098 and FR-33289 antibiotics biosynthesis (10 reactions)
- fusaridione A biosynthesis (3 reactions)
- GDP-mycosamine biosynthesis (3 reactions)
- gentamicin biosynthesis (13 reactions)
- geranyl diphosphate biosynthesis (1 reactions)
- gramicidin S biosynthesis (5 reactions)
- griseofulvin biosynthesis (9 reactions)
- guadinomine B biosynthesis (12 reactions)
- holomycin biosynthesis (12 reactions)
- indolmycin biosynthesis (11 reactions)
- isopenicillin N biosynthesis (2 reactions)
- jadomycin biosynthesis (14 reactions)
- K-252 biosynthesis (10 reactions)
- kanamycin biosynthesis (20 reactions)
- kanosamine biosynthesis I (5 reactions)
- lincomycin biosynthesis (9 reactions)
- megalomicin A biosynthesis (3 reactions)
- methymycin, neomethymycin and novamethymycin biosynthesis (7 reactions)
- mithramycin biosynthesis (19 reactions)
- mupirocin biosynthesis (27 reactions)
- mycinamicin biosynthesis (9 reactions)
- narbomycin, pikromycin and novapikromycin biosynthesis (6 reactions)
- neomycin biosynthesis (5 reactions)
- neopentalenoketolactone and pentalenate biosynthesis (15 reactions)
- nocardicin A biosynthesis (6 reactions)
- novobiocin biosynthesis (17 reactions)
- nystatin biosynthesis (4 reactions)
- oleandomycin biosynthesis (7 reactions)
- paromamine biosynthesis I (8 reactions)
- paromamine biosynthesis II (6 reactions)
- paromomycin biosynthesis (6 reactions)
- penicillin G and penicillin V biosynthesis (5 reactions)
- penicillin K biosynthesis (1 reactions)
- pentalenolactone biosynthesis (14 reactions)
- phenazine-1-carboxylate biosynthesis (19 reactions)
- phosalacine biosynthesis (28 reactions)
- phosphinothricin tripeptide biosynthesis (29 reactions)
- polymyxin A biosynthesis (1 reactions)
- prodigiosin biosynthesis (12 reactions)
- puromycin biosynthesis (10 reactions)
- pyocyanin biosynthesis (2 reactions)
- quinoxaline-2-carboxylate biosynthesis (10 reactions)
- rebeccamycin biosynthesis (8 reactions)
- rhizocticin A and B biosynthesis (12 reactions)
- ribostamycin biosynthesis (4 reactions)
- rifamycin B biosynthesis (19 reactions)
- rosamicin biosynthesis (5 reactions)
- roseoflavin biosynthesis (7 reactions)
- saframycin A biosynthesis (10 reactions)
- sangivamycin biosynthesis (2 reactions)
- sch210971 and sch210972 biosynthesis (4 reactions)
- staurosporine biosynthesis (11 reactions)
- streptomycin biosynthesis (25 reactions)
- superpathway of butirocin biosynthesis (17 reactions)
- superpathway of candicidin biosynthesis (14 reactions)
- superpathway of erythromycin biosynthesis (25 reactions)
- superpathway of erythromycin biosynthesis (without sugar biosynthesis) (12 reactions)
- superpathway of megalomicin A biosynthesis (27 reactions)
- superpathway of neomycin biosynthesis (17 reactions)
- superpathway of penicillin, cephalosporin and cephamycin biosynthesis (11 reactions)
- superpathway of rifamycin B biosynthesis (32 reactions)
- superpathway of tetracycline and oxytetracycline biosynthesis (17 reactions)
- terpentecin biosynthesis (3 reactions)
- tetracenomycin C biosynthesis (10 reactions)
- tetracycline and oxytetracycline biosynthesis (9 reactions)
- thiocoraline biosynthesis (6 reactions)
- toyocamycin biosynthesis (5 reactions)
- tunicamycin biosynthesis (9 reactions)
- tylosin biosynthesis (9 reactions)
- validamycin biosynthesis (16 reactions)
- viridicatumtoxin biosynthesis (9 reactions)
- zwittermicin A biosynthesis (13 reactions)